Text mining of the figure suggests these Mus musculus genes: Mtor, oh, Bax

Caption: Schematic of myricetin-induced apoptosis and autophagy in SK-BR-3 cells. Myricetin-induced apoptosis through the intrinsic pathway by regulated the MAPK pathway, and autophagy through JNK signaling in SK-BR-3 cells. MAPK, mitogen-activated protein kinase; JNK, c-Jun N-terminal kinase.
Paper: Myricetin induces apoptosis through the MAPK pathway and regulates JNK-mediated autophagy in SK-BR-3 cells. So-Hee Han, et al. Int J Mol Med. 2022 Apr;49(4):54. PMC8904074, F7
Pathway figure: Myricetin induces apoptosis through the MAPK pathway and regulates JNK-mediated autophagy in SK-BR-3 cells
